Reaction: Phosphonoacetaldehyde <=> Rhizocticin B
KEGG reaction R08883

Equation
Phosphonoacetaldehyde <=> Rhizocticin B

Compounds
* Phosphonoacetaldehyde (C03167, C2H5O4P)
* Rhizocticin B (C17940, C16H31N6O7P)

Pathways
* Phosphonate and phosphinate metabolism (map00440)

Comment
* multi-step reaction
